EC 1.14.13.213: bursehernin 5-monooxygenase (BRENDA)
Class: Oxidoreductases > Acting on paired donors, with incorporation or reduction of molecular oxygen > With NADH or NADPH as one donor, and incorporation of one atom of oxygen into the other donor
transferred to EC 1.14.14.131